2(alpha-D-Mannosyl-6-phosphate)-D-glycerate (cpd15496) in ModelSEED biochemistry

formula C9H14O12P, charge -3, mass 346.0; SMILES O=C([O-])[C@@H](CO)O[C@H]1O[C@H](COP(=O)([O-])[O-])[C@@H](O)[C@H](O)[C@@H]1O; InChIKey BOLXAGHGKNGVBE-MTXRGOKVSA-K

Synonyms: (2R)-2-O-(6-phospho-alpha-D-mannosyl)-glycerate; (2R)-3-hydroxy-2-[(6-O-phosphonato-alpha-D-mannopyranosyl)oxy]propanoate; 2-(alpha-D-mannosyl-6-phosphate)-D-glycerate; 2-O-(6-Phospho-alpha-D-mannosyl)-D-glycerate; 2-O-(6-Phospho-alpha-mannosyl)-D-glycerate; 2-O-(6-phospho-alpha-D-mannosyl)-D-glycerate

KEGG C16699; MetaCyc CPD0-1063; ChEBI 60331; BiGG man6pglyc

Formed in:
- Phosphoenolpyruvate [inside] + alpha-Mannosylglycerate [outside] => Pyruvate [inside] + 2(alpha-D-Mannosyl-6-phosphate)-D-glycerate [inside] (rxn08882)
- H+ [inside] + alpha-Mannosylglycerate [outside] + PTSH-PHOSPHORYLATED [inside] <=> 2(alpha-D-Mannosyl-6-phosphate)-D-glycerate [inside] + Protein-Histidines [inside] (rxn48132, EC 2.7.1.195)
- alpha-Mannosylglycerate [outside] + N(pros)-phospho-L-histidyl-[protein] [inside] <=> 2(alpha-D-Mannosyl-6-phosphate)-D-glycerate [inside] + L-histidyl-[protein] [inside] (rxn50170)
Consumed in:
- H2O + 2(alpha-D-Mannosyl-6-phosphate)-D-glycerate <=> Glycerate + D-mannose-6-phosphate (rxn08884, EC 3.2.1.170)